Relations of Homo sapiens POU2F3 in Comparative Toxicogenomics Database, through Pathway Commons
Gene-to-gene relations here were derived automatically, often by joining two papers through a shared chemical. They need not mean that one gene acts on the other.

POU2F3 has its expression controlled by NOG [PMID 27188386]; PIK3CA [PMID 20453058]; TGFB1 [PMID 30165855].
POU2F3 is affected by 17beta-estradiol [PMID 30165855, 31614463, 36828454]; BKM120 [PMID 36139627]; CGP 52608 [PMID 28238834]; Mercury [PMID 16823088]; N(alpha)-methyl-L-tryptophan [PMID 31054353]; Resveratrol [PMID 23557933]; aflatoxin B1 [PMID 28458013, 30157460]; belinostat [PMID 26272509, 27188386]; benzo[a]pyrene [PMID 27901495]; bisphenol A [PMID 17989879, 25181051, 30816183, 31715268, 32156529, 32528016 and 1 more]; dorsomorphin [PMID 27188386]; entinostat [PMID 26272509, 27188386]; fulvestrant [PMID 31601247]; ivermectin [PMID 32959892]; kojic acid [PMID 16595896]; nickel atom [PMID 24768652]; phenylmercury acetate [PMID 26272509, 27188386]; sotorasib [PMID 36139627]; trametinib [PMID 36139627]; trichostatin A [PMID 24935251]; valproic acid [PMID 23527032, 24383497]; zearalenone [PMID 36828454].
POU2F3 is in a complex with RORA.